MNXR158903: reaction in the MetaNetX namespace

Reaction: 2-hydroxy-3-oxoadipate + CO2 = 2-oxoglutarate + glyoxylate
Not balanced or not checked.
Compounds:
- 2-hydroxy-3-oxoadipate (MNXM1093192; biggM:hoa)
- CO2 (MNXM13; chebi:16526), CO2, charge 0, SMILES O=C=O
- 2-oxoglutarate (MNXM1368744; chebi:16810), C5H4O5, charge -2, SMILES O=C([O-])CCC(=O)C(=O)[O-]
- glyoxylate (MNXM69; chebi:36655), C2HO3, charge -1, SMILES O=CC(=O)[O-]

The same reaction in each source database:
- BiGG HOAS: CO2 CO2 + 2-hydroxy-3-oxoadipate = 2-Oxoglutarate + Glyoxylate + 3 H+
